iCstr1116FB23 (BioModels MODEL2304270004): Monobactam biosynthesis
Organism: Corynebacterium striatum
2 reactions and 3 genes.

1. Aspartate kinase (ASPK), EC 2.7.2.4
   L-Aspartate + ATP ⇌ 4-Phospho-L-aspartate + ADP  (default)
   Genes: I6I73_06695
   Rhea 23776, 23777; KEGG R00480; MetaNetX MNXR96085

2. Sulfate adenylyltransferase (SADT), EC 2.7.7.4
   ATP + H+ + Sulfate → Adenosine 5'-phosphosulfate + Diphosphate  (default)
   Genes: I6I73_09055 and I6I73_09060
   Rhea 18133, 18134; KEGG R00529; MetaNetX MNXR104240

Genes: I6I73_06695, I6I73_09055, I6I73_09060